# tacedinaline
Type: chemical
Organism: Homo sapiens
Identifier: CHEBI:90195

Targets:
- tacedinaline (chemical) down-regulates the activity of HDAC1 by chemical inhibition. PMID 20139990
- tacedinaline (chemical) down-regulates the activity of HDAC2 by chemical inhibition. PMID 20139990
- tacedinaline (chemical) down-regulates the activity of HDAC3 by chemical inhibition. PMID 20139990